a 1,2-diacyl-sn-glycero-3-phospho-L-serine(out) + ATP + H2O = a 1,2-diacyl-sn-glycero-3-phospho-L-serine(in) + ADP + phosphate + H(+)
Rhea reaction RHEA:38567

Participants:
- a 1,2-diacyl-sn-glycero-3-phospho-L-serine [3-sn-phosphatidyl-L-serine(1−)] (outside): CHEBI:57262; formula C8H11NO10PR2, charge -1; SMILES *C(=O)OC[C@H](COP(=O)([O-])OC[C@H]([NH3+])C(=O)[O-])OC(*)=O
- ATP [ATP(4−)]: CHEBI:30616; formula C10H12N5O13P3, charge -4; SMILES Nc1ncnc2c1ncn2[C@@H]1O[C@H](COP(=O)([O-])OP(=O)([O-])OP(=O)([O-])[O-])[C@@H](O)[C@H]1O
- H2O [water]: CHEBI:15377; formula H2O, charge 0; SMILES O
- a 1,2-diacyl-sn-glycero-3-phospho-L-serine [3-sn-phosphatidyl-L-serine(1−)] (inside): CHEBI:57262; formula C8H11NO10PR2, charge -1; SMILES *C(=O)OC[C@H](COP(=O)([O-])OC[C@H]([NH3+])C(=O)[O-])OC(*)=O
- ADP [ADP(3−)]: CHEBI:456216; formula C10H12N5O10P2, charge -3; SMILES Nc1ncnc2c1ncn2[C@@H]1O[C@H](COP(=O)([O-])OP(=O)([O-])[O-])[C@@H](O)[C@H]1O
- phosphate [hydrogenphosphate]: CHEBI:43474; formula HO4P, charge -2; SMILES O=P([O-])([O-])O
- H(+) [hydron]: CHEBI:15378; formula H, charge 1; SMILES [H+]
Reaction SMILES (left to right): *C(=O)OC[C@H](COP(=O)([O-])OC[C@H]([NH3+])C(=O)[O-])OC(*)=O.NC1=NC=NC2=C1N=CN2[C@@H]1O[C@H](COP(=O)([O-])OP(=O)([O-])OP(=O)([O-])[O-])[C@@H](O)[C@H]1O.[H]O[H]>>*C(=O)OC[C@H](COP(=O)([O-])OC[C@H]([NH3+])C(=O)[O-])OC(*)=O.NC1=NC=NC2=C1N=CN2[C@@H]1O[C@H](COP(=O)([O-])OP(=O)([O-])[O-])[C@@H](O)[C@H]1O.O=P([O-])([O-])O.[H+]
Status: approved, transport across a membrane, chemically balanced.
Gene Ontology function: GO:0090556 phosphatidylserine floppase activity

Enzymes curated in Swiss-Prot (33 proteins, 11 organisms):
- Bos taurus (Bovine): ATP8A2, Phospholipid-transporting ATPase IB (C7EXK4; physiological direction left-to-right; experimental; PMID:19778899, PMID:24706822, PMID:26592152, PMID:31371510); ATP8A1, Probable phospholipid-transporting ATPase IA (Q29449; physiological direction left-to-right; by similarity)
- Caenorhabditis elegans: tat-1, Phospholipid-transporting ATPase tat-1 (Q9U280; physiological direction left-to-right; experimental; PMID:18436785)
- Homo sapiens (Human): ATP8B1, Phospholipid-transporting ATPase IC (O43520; physiological direction left-to-right; experimental; PMID:17948906); ATP8B3, Phospholipid-transporting ATPase IK (O60423; physiological direction left-to-right; by similarity); ABCA1, Phospholipid-transporting ATPase ABCA1 (O95477; physiological direction right-to-left; experimental; PMID:24097981); ATP11A, Phospholipid-transporting ATPase IH (P98196; physiological direction left-to-right; experimental; PMID:25315773, PMID:25947375, PMID:26567335, PMID:30018401); ABCA7, Phospholipid-transporting ATPase ABCA7 (Q8IZY2; physiological direction left-to-right; experimental; PMID:24097981); ATP11C, Phospholipid-transporting ATPase IG (Q8NB49; physiological direction left-to-right; experimental; PMID:24904167, PMID:25315773, PMID:26567335, PMID:32493773); ATP8A2, Phospholipid-transporting ATPase IB (Q9NTI2; physiological direction left-to-right; curator inference; PMID:31397519); ATP11B, Phospholipid-transporting ATPase IF (Q9Y2G3; physiological direction left-to-right; experimental; PMID:30018401); ATP8A1, Phospholipid-transporting ATPase IA (Q9Y2Q0; physiological direction left-to-right; experimental; PMID:31416931)
- Mus musculus (Mouse): Abca1, Phospholipid-transporting ATPase ABCA1 (P41233; physiological direction right-to-left; by similarity); Atp8a1, Phospholipid-transporting ATPase IA (P70704; physiological direction left-to-right; experimental; PMID:20224745); Atp11a, Phospholipid-transporting ATPase IH (P98197; physiological direction left-to-right; by similarity); Atp8a2, Phospholipid-transporting ATPase IB (P98200; physiological direction left-to-right; by similarity); Atp8b1, Phospholipid-transporting ATPase IC (Q148W0; physiological direction left-to-right; by similarity); Atp11b, Phospholipid-transporting ATPase IF (Q6DFW5; physiological direction left-to-right; by similarity); Atp8b3, Phospholipid-transporting ATPase IK (Q6UQ17; physiological direction left-to-right; experimental; PMID:14975727); Atp11c, Phospholipid-transporting ATPase 11C (Q9QZW0; physiological direction left-to-right; experimental; PMID:21423173, PMID:24898253, PMID:24904167, PMID:26799398, PMID:30018401)
- Rattus norvegicus (Rat): Atp8b1, Phospholipid-transporting ATPase IC (D4AA47; physiological direction left-to-right; experimental; PMID:19027009)
- Saccharomyces cerevisiae (strain ATCC 204508 / S288c) (Baker's yeast): DNF1, Phospholipid-transporting ATPase DNF1 (P32660; physiological direction left-to-right; curator inference; PMID:12631737, PMID:22308393, PMID:23302692); DRS2, Phospholipid-transporting ATPase DRS2 (P39524; physiological direction left-to-right; experimental; PMID:19805341, PMID:24045945, PMID:15249668, PMID:16452632, PMID:19898464, PMID:22308393, PMID:25393116); NEO1, Phospholipid-transporting ATPase NEO1 (P40527; physiological direction left-to-right; curator inference; PMID:34645814); DNF2, Phospholipid-transporting ATPase DNF2 (Q12675; physiological direction left-to-right; curator inference; PMID:12631737, PMID:16847258)
- Oryctolagus cuniculus (Rabbit): ATP11B, Phospholipid-transporting ATPase IF (Q9N0Z4; physiological direction left-to-right; by similarity)
- Schizosaccharomyces pombe (strain 972 / ATCC 24843) (Fission yeast): SPAC4F10.16c, Phospholipid-transporting ATPase C4F10.16c (O36028; physiological direction left-to-right; by similarity); SPBC887.12, Phospholipid-transporting ATPase C887.12 (O94296; physiological direction left-to-right; by similarity); dnf2, Phospholipid-transporting ATPase dnf2 (Q09891; physiological direction left-to-right; by similarity); neo1, Phospholipid-transporting ATPase neo1 (Q10309; physiological direction left-to-right; by similarity)
- Thermochaetoides thermophila (strain DSM 1495 / CBS 144.50 / DAOM 24625 / IMI 039719) (Chaetomium thermophilum): DNF1, Phospholipid-transporting ATPase DNF1 (G0S196; physiological direction left-to-right; curator inference; PMID:32303992)
- Verticillium dahliae (strain VdLs.17 / ATCC MYA-4575 / FGSC 10137) (Verticillium wilt): DRS2, Phospholipid-transporting ATPase DRS2 (G2X7W6; physiological direction left-to-right; by similarity)
- Xenopus tropicalis (Western clawed frog) (Silurana tropicalis): atp8b1, Phospholipid-transporting ATPase IC (Q5BL50; physiological direction left-to-right; by similarity)

Literature: PMID:16452632, PMID:17948906, PMID:20224745, PMID:24706822, PMID:21170358
